EC 3.1.13.2: exoribonuclease H (BRENDA) (part 1 of 5)
Reaction: 3'-end directed exonucleolytic cleavage of viral RNA-DNA hybrid
Class: Hydrolases > Acting on ester bonds > Exoribonucleases producing 5′-phosphomonoesters
Synonyms: HIV RNase H, HIV-1 ribonuclease H, HIV-1 RT ribonuclease H, LC11-RNase H1, More, Prp8, retroviral reverse transcriptase RNaseH, retroviral RNase H, reverse transcriptase ribonuclease H, reverse transcriptase-associated ribonuclease H, ribonuclease H, RNase H, RNase H1, RNase HI, RNH, RNH1, RT RNase H, RT/RNase H, Ta11

Leis, J.P.; Berkower, I.; Hurwitz, J. Mechanism of action of ribonuclease H isolated from avian myeloblastosis virus and Escherichia coli (1973), Proc. Natl. Acad. Sci. USA, 70, 466-470.
Organisms: Avian myeloblastosis virus
Protein: retrovirus: RNaseH and transcriptase are present in a single polypeptide
Natural substrates and products: DNA-RNA hybrid duplex + H2O -> oligonucleotides terminated with 5'-phosphate and 3'-hydroxyl moiety
Substrates and products: DNA-RNA hybrid duplex + H2O -> oligonucleotides terminated with 5'-phosphate and 3'-hydroxyl moiety (limited hydrolysis of ribopolymers when complementary DNA strand is missing or in presence of a complementary RNA strand); not: poly(rU)-poly(dA), DNA-RNA hybrids without a free RNA-end
Activators (+): Stimulatory protein

Verma, I.M. Studies on reverse transcriptase of RNA tumor viruses III. Properties of purified Moloney murine leukemia virus DNA polymerase and associated RNase H (1975), J. Virol., 15, 843-854.
Organisms: Moloney murine leukemia virus, Moloney murine leukemia virus M-MuLV
Protein: M-MuLV [Moloney murine leukemia virus, Moloney murine leukemia virus M-MuLV]; retrovirus: RNaseH and transcriptase are present in a single polypeptide []
Natural substrates and products: DNA-RNA hybrid duplex + H2O -> oligonucleotides terminated with 5'-phosphate and 3'-hydroxyl moiety [Moloney murine leukemia virus, Moloney murine leukemia virus M-MuLV]
Substrates and products: DNA-RNA hybrid duplex + H2O -> oligonucleotides terminated with 5'-phosphate and 3'-hydroxyl moiety (product: 4-30 nucleotides in length) [Moloney murine leukemia virus, Moloney murine leukemia virus M-MuLV]; not: ss DNA [Moloney murine leukemia virus, Moloney murine leukemia virus M-MuLV]; not: ss RNA [Moloney murine leukemia virus, Moloney murine leukemia virus M-MuLV]; not: ds DNA [Moloney murine leukemia virus, Moloney murine leukemia virus M-MuLV]
Metals and ions: Mg2+ (optimum: 2 mM for degradation of poly(A)-poly(dT), optimum: 1-2 mM for degradation of X174-DNA-RNA hybrid) [Moloney murine leukemia virus]; Mn2+ (optimum: 2 mM for degradation of poly(A)-poly(dT), optimum: 0.1-1.0 mM for degradation of X174DNA-RNA hybrid) [Moloney murine leukemia virus]
Molecular weight: 80000 Da (PAGE, sedimentation on glycerol gradients) [Moloney murine leukemia virus]

Grandgenett, D.P.; Gerard, G.F.; Green, M. Ribonuclease H: a ubiquitous activity in virions of ribonucleic acid tumor viruses (1972), J. Virol., 10, 1136-1142.
Organisms: Avian myeloblastosis virus, feline leukemia virus, Mason-Pfizer monkey virus, Moloney murine leukemia virus, Rauscher leukemia virus, RD-feline leukemia virus, Rous sarcoma virus, Harvey murine sarcoma virus, Harvey murine sarcoma virus MSV-MLV(H)
Protein: MSV-MLV(H) [Harvey murine sarcoma virus, Harvey murine sarcoma virus MSV-MLV(H)]; no activity in:vesicular stomatitis virus; no activity in: influenza virus; no activity in: Sendai virus; retrovirus: RNaseH and transcriptase are present in a single polypeptide []
Natural substrates and products: DNA-RNA hybrid duplex + H2O -> oligonucleotides terminated with 5'-phosphate and 3'-hydroxyl moiety [Avian myeloblastosis virus, Rous sarcoma virus, feline leukemia virus, RD-feline leukemia virus, Mason-Pfizer monkey virus, Moloney murine leukemia virus, Rauscher leukemia virus, Harvey murine sarcoma virus, Harvey murine sarcoma virus MSV-MLV(H)]

Modak, M.J.; Srivastava, A. Reverse transcriptase-associated ribonuclease H does not require zinc for catalysis (1979), J. Biol. Chem., 254, 4756-4759.
Organisms: Avian myeloblastosis virus, Mason-Pfizer monkey virus, mouse mammary tumor virus, Woolly monkey sarcoma virus, Rauscher leukemia virus
Protein: retrovirus: RNaseH and transcriptase are present in a single polypeptide []; RLV [Rauscher leukemia virus]
Natural substrates and products: DNA-RNA hybrid duplex + H2O -> oligonucleotides terminated with 5'-phosphate and 3'-hydroxyl moiety [Avian myeloblastosis virus, Mason-Pfizer monkey virus, Rauscher leukemia virus, mouse mammary tumor virus, Woolly monkey sarcoma virus]
Substrates and products: not: ds DNA [Avian myeloblastosis virus]
Metals and ions: zinc is not involved in catalysis [Avian myeloblastosis virus]
Inhibitors (-): not: o-phenanthroline [Avian myeloblastosis virus, Mason-Pfizer monkey virus, mouse mammary tumor virus, Rauscher leukemia virus, Woolly monkey sarcoma virus]

Kleinicke, C.; Fischer, H.; Flugel.R.M. Ribonuclease H activities associated with Herpes simplex virus (1974), Biochem. Biophys. Res. Commun., 60, 1491-1498.
Organisms: Herpes simplex virus, Herpes simplex virus HSV
Protein: HSV [Herpes simplex virus, Herpes simplex virus HSV]
Natural substrates and products: DNA-RNA hybrid duplex + H2O -> oligonucleotides terminated with 5'-phosphate and 3'-hydroxyl moiety [Herpes simplex virus, Herpes simplex virus HSV]
Substrates and products: not: ss DNA [Herpes simplex virus, Herpes simplex virus HSV]; not: ss RNA [Herpes simplex virus, Herpes simplex virus HSV]; not: ds RNA [Herpes simplex virus, Herpes simplex virus HSV]; not: ds DNA [Herpes simplex virus, Herpes simplex virus HSV]
Metals and ions: Mg2+ (substitutes for Mg2+ in presence of EDTA) [Herpes simplex virus]; Mn2+ [Herpes simplex virus]
Inhibitors (-): p-hydroxymercuribenzoate (5 mM lead to 90% inhibition) [Herpes simplex virus]
Storage: activity is repidly lost upon repeated thawing [Herpes simplex virus]

Keller, W.; Crouch, R. Degradation of DNA RNA hybrids by ribonuclease H and DNA polymerases of cellular and viral origin (1972), Proc. Natl. Acad. Sci. USA, 69, 3360-3364.
Organisms: Avian myeloblastosis virus, Rous-associated virus
Protein: retrovirus: RNaseH and transcriptase are present in a single polypeptide []; RAV-1 [Rous-associated virus]
Natural substrates and products: DNA-RNA hybrid duplex + H2O -> oligonucleotides terminated with 5'-phosphate and 3'-hydroxyl moiety [Avian myeloblastosis virus, Rous-associated virus]
Metals and ions: Mg2+ (requires Mg2+) [Avian myeloblastosis virus, Rous-associated virus]
Inhibitors (-): KCl (at concentrations above 0.05 M) [Avian myeloblastosis virus, Rous-associated virus]
Specific activity: 0.1 µmol/min/mg [Avian myeloblastosis virus, Rous-associated virus]

Stammers, D.K.; Tisdale, M.; Court, S.; Parmar, V.; Bradley, C.; Ross, C.K. Rapid purification and characterization of HIV-1 reverse transcriptase and RNaseH engineered to incorporate a C-terminal tripeptide alpha-tubulin epitope (1991), FEBS Lett., 283, 298-302.
Organisms: Human immunodeficiency virus 1
Protein: HIV-1; retrovirus: RNaseH and transcriptase are present in a single polypeptide
Natural substrates and products: DNA-RNA hybrid duplex + H2O -> oligonucleotides terminated with 5'-phosphate and 3'-hydroxyl moiety
Molecular weight: 15000 Da (p15RNaseH(EEF))
Purification: p15RNaseH(EEF)

Wei, X.; Peterson, D.L. Expression, purification and characterization of an active RNase H domain of the Hepatitis B viral polymerase (1996), J. Biol. Chem., 271, 32617-32622.
Organisms: Hepatitis B virus, Hepatitis B virus HBV
Protein: HBV [Hepatitis B virus, Hepatitis B virus HBV]; retrovirus: RNaseH and transcriptase are present in a single polypeptide []
Natural substrates and products: DNA-RNA hybrid duplex + H2O -> oligonucleotides terminated with 5'-phosphate and 3'-hydroxyl moiety [Hepatitis B virus, Hepatitis B virus HBV]
Substrates and products: DNA-RNA hybrid duplex + H2O -> oligonucleotides terminated with 5'-phosphate and 3'-hydroxyl moiety (poor substrate: poly(rG)-poly(dC)) [Hepatitis B virus, Hepatitis B virus HBV]
Metals and ions: Mg2+ (maximum activity at 2mM) [Hepatitis B virus]; Mg2+ (preference for Mg2+ to Mn2+) [Hepatitis B virus]
Activators (+): KCl (maximal enzyme activity at 0-20 mM) [Hepatitis B virus]
Inhibitors (-): KCl (at concentrations greater than 20 mM) [Hepatitis B virus]; Mg2+ (inhibitory at concentrations greater than 10 mM) [Hepatitis B virus]
Molecular weight: 20000 Da (Ni-Sepharose column chromatography, amino acid calculation) [Hepatitis B virus]
pH optimum: 8-8.5 [Hepatitis B virus]
Thermal stability: 60 °C (for 10 min, does not affect the reaction) [Hepatitis B virus]; 100 °C (for 10 min, no activity remains) [Hepatitis B virus]
Oxidation stability: easily inactivated by oxidation, no activity detected in absence of dithiothreitol or mercaptoethanol [Hepatitis B virus]
Cloning: RNase H domain [Hepatitis B virus]
Purification: RNase H domain [Hepatitis B virus]

Zhan, X.; Tan, C.K.; Scott, W.A.; Mian, A.M.; Downey, K.M.; So, A.G. Catalytically distinct conformations of the ribonuclease H of HIV-1 reverse transcriptase by substrate cleavage patterns and inhibition by azidothymidylate and N-ethylmaleimide (1994), Biochemistry, 33, 1366-1372.
Organisms: Human immunodeficiency virus 1
Substrates and products: in Mg2+, hydrolysis of poly(rAdT) appears to be solely endonucleolytic. In Mn2+, hydrolysis of poly(rAdT) is both endonucleolytic and exonucleolytic. With poly(rGdC) as substrate, hydrolysis is both endonucleolytic and exonucleolytic in either Mg2+ or Mn2+; RNA-DNA hybrid + H2O -> ribonucleotide 5'-phosphomonoester (poly(rGdC))
Inhibitors (-): 3'-azido-3'-deoxythymidine 5'-phosphate (more sensitive to inhibition with poly(rGdC) than with poly(rAdT) as substrate. Competitive inhibitor with respect to substrate in Mn2+, uncompetitive inhibitor in Mg2+)

Cristofaro, J.V.; Rausch, J.W.; Le Grice, S.F.J.; DeStefano, J.J. Mutations in the ribonuclease H active site of HIV-RT reveal a role for this site in stabilizing enzyme-primer-template binding (2002), Biochemistry, 41, 10968-10975.
Organisms: Human Immunodeficiency Virus, Human Immunodeficiency Virus HXB2
Protein: HXB2 strain [Human Immunodeficiency Virus, Human Immunodeficiency Virus HXB2]
Reaction and mechanism: 3'-end directed exonucleolytic cleavage of viral RNA-DNA hybrid (The multifunctional enzyme possesses both RNA- and DNA-dependent DNA polymerase activity and an RNase H activity. The activity of enzyme is coordinated by a catalytic triad, E478, D443, D498, of acidic residues that bind divalent cations.) [Human Immunodeficiency Virus]
Substrates and products: DNA-DNA hybrid duplex + H2O -> ? [Human Immunodeficiency Virus, Human Immunodeficiency Virus HXB2]; DNA-RNA hybrid duplex + H2O -> oligonucleotides terminated with 5'-phosphate and 3'-hydroxyl moiety [Human Immunodeficiency Virus, Human Immunodeficiency Virus HXB2]
Metals and ions: Mg2+ (in the presence of Mg2+ the RNase H domain clearly stabilizes the association of enzyme with primer-template) [Human Immunodeficiency Virus]
Inhibitors (-): Cl- (the wild-type and mutant enzymes bind the substrate considerably less tightly at higher concentrations) [Human Immunodeficiency Virus]
Variants: D549N (unaltered polymerase activity, in the absence and at lower concentrations of Mg2+ the mutant enzyme binds the DNA-DNA substrate more tightly than the wild-type enzyme, at high Mg2+ concentrations the binding is identical for the wild-type and mutant enzymes using DNA-DNA template) [Human Immunodeficiency Virus]; E478Q (unaltered polymerase activity, in the absence and at lower concentrations of Mg2+ the mutant enzyme binds the DNA-DNA substrate more tightly than the wild-type enzyme, at high Mg2+ concentrations the binding is identical for the wild-type and mutant enzymes using DNA-DNA template) [Human Immunodeficiency Virus]

Pari, K.; Mueller, G.A.; DeRose, E.F.; Kirby, T.W.; London, R.E. Solution structure of the RNase H domain of the HIV-1 reverse transcriptase in the presence of magnesium (2003), Biochemistry, 42, 639-650.
Organisms: Human immunodeficiency virus 1
Protein: gag-pol (P03366) (HIV-1)
Metals and ions: Mg2+ (the divalent metal ion binding is important for stabilizing the structure of the isolated domain in solution)
Crystal structure: more: solution of structure of enzyme is determined by NMR methods in presence of Mg2+

Guaitiao, J.P.; Zuniga, R.A.; Roth, M.J.; Leon, O. Lysine directed cross-linking of viral DNA-RNA:DNA hybrid substrate to the isolated RNase H domain of HIV-1 reverse transcriptase (2004), Biochemistry, 43, 1302-1308.
Organisms: Human immunodeficiency virus 1
Protein: HIV-1
Reaction and mechanism: 3'-end directed exonucleolytic cleavage of viral RNA-DNA hybrid (two activities are present in the reverse transcriptase: polymerase and RNase H. RNase H is required for removal of the viral RNA, primer formation and removal for the synthesis of the (+) strand DNA, and specific removal of the primer tRNA used in the synthesis of the (-) strand DNA.)
Natural substrates and products: DNA-RNA hybrid duplex + H2O -> oligonucleotides terminated with 5'-phosphate and 3'-hydroxyl moiety
Substrates and products: DNA-RNA hybrid duplex + H2O -> oligonucleotides terminated with 5'-phosphate and 3'-hydroxyl moiety (the RNase H domain of reverse transcriptase catalyses the cleavage of the RNA within DNA-RNA hybrids, both in a polymerase-dependent or independent fashion. Polymerase-dependent: Cleavage occurring at a distance of 18-20 nucleotides behind DNA polymerization. Polymerase-independent: cleavage of the viral RNA for the initiation of second DNA strand synthesis and for removal of the primer tRNA.)
Metals and ions: Mn2+ (required for the cross-linking of the modified substrate to RNase H)
Variants: K476C (the mutation disrupts the chemical cross-linking while maintaining activity)

Arion, D.; Sluis-Cremer, N.; Min, K.L.; Abram, M.E.; Fletcher, R.S.; Parniak, M.A. Mutational analysis of Tyr-501 of HIV-1 reverse transcriptase: effects on ribonuclease H activity and inhibition of this activity by N-acylhydrazones (2002), J. Biol. Chem., 277, 1370-1374.
Organisms: Human immunodeficiency virus 1
Protein: gag-pol (P03366) (HIV-1)
Substrates and products: 5' RNA-DNA duplex + H2O -> oligonucleotides terminated with 5'-phosphate and 3'-hydroxyl moiety
Inhibitors (-): N-(4-tert-butylbenzoyl)-2-hydroxynaphthaldehyde hydrazone (BBNH, the residue Tyr501 is integral in the binding interaction, mechanism)
Ki: 0.0043 mM for N-(4-tert-butylbenzoyl)-2-hydroxynaphthaldehyde hydrazone (pH 7.9, 37°C, wild-type enzyme); 0.0047 mM for N-(4-tert-butylbenzoyl)-2-hydroxynaphthaldehyde hydrazone (pH 7.9, 37°C, mutant Y501F); 0.0206 mM for N-(4-tert-butylbenzoyl)-2-hydroxynaphthaldehyde hydrazone (pH 7.9, 37°C, mutant Y501W)
Specific activity: comparison of relative activities of wild-type and mutant enzymes
Variants: Y501A (complete loss of activity in comparison to wild-type enzyme); Y501E (25% activity in comparison to wild-type enzyme); Y501F (85% activity in comparison to wild-type enzyme, the mutant remains sensitive to N-(4-tert-butylbenzoyl)-2-hydroxynaphthaldehyde hydrazone inhibition); Y501G (complete loss of activity in comparison to wild-type enzyme); Y501H (complete loss of activity in comparison to wild-type enzyme); Y501L (complete loss of activity in comparison to wild-type enzyme); Y501Q (complete loss of activity in comparison to wild-type enzyme); Y501R (90% activity in comparison to wild-type enzyme, the mutant is completely resistant to N-(4-tert-butylbenzoyl)-2-hydroxynaphthaldehyde hydrazone inhibition); Y501S (complete loss of activity in comparison to wild-type enzyme); Y501W (100% activity in comparison to wild-type enzyme, 6fold decreased sensitivity to inhibition N-(4-tert-butylbenzoyl)-2-hydroxynaphthaldehyde hydrazone)
Names used: RT RNase H

Lener, D.; Budihas, S.R.; Le Grice, S.F.J. Mutating conserved residues in the ribonuclease H domain of Ty3 reverse transcriptase affects specialized cleavage events (2002), J. Biol. Chem., 277, 26486-26495.
Organisms: Human immunodeficiency virus 1
Protein: gag-pol (P03366) (HIV-1)
Reaction and mechanism: 3'-end directed exonucleolytic cleavage of viral RNA-DNA hybrid (the enzyme reverse transcriptase has polymerase and RNase H activities)
Substrates and products: DNA-RNA hybrid duplex + H2O -> oligonucleotides terminated with 5'-phosphate and 3'-hydroxyl moiety
Metals and ions: Mg2+ (Asp358, Glu401 and Asp426 constitute the primary Mg2+ binding site of Ty3 RNase H domain); Mn2+
Variants: D358N (complete loss of Mg2+ and Mn2+-dependent RNase H activity); D426N (complete loss of Mg2+ and Mn2+-dependent RNase H activity); D469N (enhanced Mn2+ dependent RNase H activity in comparison to Mg2+ dependent RNase H activity); E401Q (complete loss of Mg2+ and Mn2+-dependent RNase H activity); H427A (enhanced Mn2+ dependent RNase H activity in comparison to Mg2+ dependent RNase H activity); Y459A (enhanced Mn2+ dependent RNase H activity in comparison to Mg2+ dependent RNase H activity)
Names used: RT/RNase H

Roda, R.H.; Balakrishnan, M.; Hanson, M.N.; Woehrl, B.M.; Le Grice, S.F.J.; Roques, B.P.; Gorelick, R.J.; Bambara, R.A. Role of the reverse transcriptase, nucleocapsid protein, and template structure in the two-step transfer mechanism in retroviral recombination (2003), J. Biol. Chem., 278, 31536-31546.
Organisms: equine infectious anemia virus, equine infectious anemia virus EIAV, Human immunodeficiency virus 1
Protein: EIAV [equine infectious anemia virus, equine infectious anemia virus EIAV]; HIV-1 [Human immunodeficiency virus 1]
Reaction and mechanism: 3'-end directed exonucleolytic cleavage of viral RNA-DNA hybrid (The RNase H activity is necessary for strand transfers, which occur through a two-step mechanism. The docking, which is the first step is most efficient when the reverse transcriptase pauses in a way that makes a series of adjacent RNase H cleavages. Invasion at the site is promote at high acceptor concentration and by the presence of nucleocapsid. The locking step is the second, which is most proficient in regions of weak pausing that lack stable structure and is promoted by the chaperone properties of nucleocapsid.) [Human immunodeficiency virus 1]

Sevilya, Z.; Loya, S.; Hughes, S.H.; Hizi, A. The ribonuclease H activity of the reverse transcriptases of human immunodeficiency viruses type 1 and type 2 is affected by the thumb subdomain of the small protein subunits (2001), J. Mol. Biol., 311, 957-971.
Organisms: Human immunodeficiency virus 1, Human immunodeficiency virus 2, Human immunodeficiency virus 2 D-194, Human immunodeficiency virus 2 ROD
Protein: HIV-1 [Human immunodeficiency virus 1]; Rod strain and D-194 strain of HIV-2 [Human immunodeficiency virus 2]
Substrates and products: 5' end-labeled RNA -> RNA fragments (cleavage of 267 nt RNA substrate to produce a 47 nt long product, the second cleavage produces RNA fragments that are 38 nt long) [Human immunodeficiency virus 1]; 5'-end-labeled RNA -> RNA fragments (cleavage of 267nt RNA substrate to produce a 47nt long product, the second cleavage produces RNA fragments that are 38nt long.) [Human immunodeficiency virus 2, Human immunodeficiency virus 2 D-194, Human immunodeficiency virus 2 ROD]; poly(rA)n-poly(dT)n -> ? [Human immunodeficiency virus 1, Human immunodeficiency virus 2, Human immunodeficiency virus 2 D-194, Human immunodeficiency virus 2 ROD]
Specific activity: comparison of relative activities of wild-type and chimeric enzymes, the enzyme activity of HIV-2 is about tenfold lower than of HIV-1 [Human immunodeficiency virus 1, Human immunodeficiency virus 2]
Post-translational modification: construction of chimeric HIV-1/HIV-2 enzymes, The specific activity is either high, like HIV-1 enzyme, or low, like HIV-2 enzyme. The origin of the thumb subdomain in the small subunit of the chimeric enzymes, residues 244-322, determines the level of the activity. [Human immunodeficiency virus 1]; construction of chimeric HIV-1/HIV-2 enzymes. The specific activity is either high, like HIV-1 enzyme, or low, like HIV-2 enzyme. The origin of the thumb subdomain in the small subunit of the chimeric enzymes, residues 244-322, determines the level of the activity. [Human immunodeficiency virus 2]
Subunits: heterodimer (p66/p51) [Human immunodeficiency virus 1]; heterodimer (p68/p54) [Human immunodeficiency virus 2]
Cloning: expression in Escherichia coli [Human immunodeficiency virus 1]; expression in Escherichia coli and expression in bacteria by plasmids [Human immunodeficiency virus 2]
Purification: wild-type and chimeric enzymes [Human immunodeficiency virus 1, Human immunodeficiency virus 2]
Application: medicine (the enzyme is a major target for the chemotherapy of human immunodeficiency syndrome, AIDS) [Human immunodeficiency virus 1, Human immunodeficiency virus 2]

Sevilya, Z.; Loya, S.; Duvshani, A.; Adir, N.; Hizi, A. Mutagenesis of cysteine 280 of the reverse transcriptase of human immunodeficiency virus type-1: The effects on the ribonuclease H activity (2003), J. Mol. Biol., 327, 19-30.
Organisms: Human immunodeficiency virus 1
Protein: HIV-1
Reaction and mechanism: 3'-end directed exonucleolytic cleavage of viral RNA-DNA hybrid (the enzyme reverse transcriptase has polymerase and RNase H activities)
Substrates and products: poly(rA)n-poly(dT)n -> ?; poly(rA)n-poly(dT)ne + H2O -> ?
KM: 0.003 mM for poly(rA)n-poly(dT)n (wild type enzyme p66/p51); 0.018 mM for poly(rA)n-poly(dT)n (mutant p66C280P/p51); 0.026 mM for poly(rA)n-poly(dT)n (mutant p66/p51C280P); 0.032 mM for poly(rA)n-poly(dT)n (mutant p66C280W/p51); 0.038 mM for poly(rA)n-poly(dT)n (mutant p66/p51C280W); 0.055 mM for poly(rA)n-poly(dT)n (mutant p66C280P/p51C280P); 0.066 mM for poly(rA)n-poly(dT)n (mutant p66C280W/p51C280W)
kcat: 0.0024 s-1 for poly(rA)n-poly(dT)n (mutant p66/p51C280W); 0.0024 s-1 for poly(rA)n-poly(dT)ne (mutant p66C280P/p51); 0.0025 s-1 for poly(rA)n-poly(dT)n (mutant p66/p51C280P); 0.0029 s-1 for poly(rA)n-poly(dT)n (mutant p66C280P/p51C280P); 0.0029 s-1 for poly(rA)n-poly(dT)n (mutant p66C280W/p51); 0.0031 s-1 for poly(rA)n-poly(dT)n (wild type enzyme p66/p51); 0.0034 s-1 for poly(rA)n-poly(dT)n (mutant p66C280W/p51C280W)
Specific activity: comparison of relative activities of wild-type and mutant enzymes
Post-translational modification: the chemical modification by thiol-specific reagents of cysteine 280, located in alpha helix I in the thumb subdomain of the polymerase domain, affect substantially only the RNase activity
Variants: C280E (mutation does not affect RNase H activity); C280H (mutation does not affect RNase H activity); C280L (mutation does not affect RNase H activity); C280M (mutation does not affect RNase H activity); C280P (mutation in either p66 or p51 subunits reduces RNase H activity in comparison to wild-type enzyme, the strand-transfer activity is very low); C280Q (mutation does not affect RNase H activity); C280R (mutation does not affect RNase H activity); C280W (mutation in either p66 or p51 subunits reduces RNase H activity in comparison to wild-type enzyme, the strand-transfer activity is very low); C280Y (mutation does not affect RNase H activity)
Subunits: heterodimer (the smaller subunit p51 and the larger subunit p66)
Cloning: expression in Escherichia coli

Julias, J.G.; McWilliams, M.J.; Sarafianos, S.G.; Alvord, W.G.; Arnold, E.; Hughes, S.H. Mutation of amino acids in the connection domain of human immunodeficiency virus type 1 reverse transcriptase that contact the template-primer affects RNase H activity (2003), J. Virol., 77, 8548-8554.
Organisms: Human immunodeficiency virus 1
Protein: HIV-1
Natural substrates and products: DNA-RNA hybrid duplex + H2O -> oligonucleotides terminated with 5'-phosphate and 3'-hydroxyl moiety (only cleavage of RNA from a RNA-DNA-duplex)
Variants: A360D (mutation decreases the virus titer to about 50% of that of the wild-type virus); E396A (mutation decreases the virus titer to about 50% of that of the wild-type virus and has significant effect on the extent of enzyme cleavage); G359S (mutation decreases the virus titer to about 50% of that of the wild-type virus); H361A (mutation decreases the virus titer to about 25% of that of the wild-type virus and affects the frequency of the generation of linear viral DNAs with aberrant ends); K390A (mutation decreases the virus titer less than twofold in comparison of wild-type enzyme); K395A (mutation decreases the virus titer less than twofold in comparison of wild-type enzyme); T362A (mutation decreases the virus titer less than twofold in comparison of wild-type enzyme)

Wisniewski, M.; Balakrishnan, M.; Palaniappan, C.; Fay, P.J.; Bambara, R.A. Unique progressive cleavage mechanism of HIV reverse transcriptase RNase H (2000), Proc. Natl. Acad. Sci. USA, 97, 11978-11983.
Organisms: Human immunodeficiency virus 1
Protein: HIV-1
Reaction and mechanism: 3'-end directed exonucleolytic cleavage of viral RNA-DNA hybrid (The enzyme reverse transcriptase has polymerase and RNase H activities, study of progressive cleavage mechanism of enzyme. Because the residual RNAs vary in length, longer RNAs require several additional cleavage events for complete removal.)
Substrates and products: 3' end-labeled 41-nt RNA annealed to a 77-nt DNA template -> DNA + RNA fragments (product: the most RNA fragments are cleaved by a combination of primary, secondary primary, and 5-nt cuts); 5' end-labeled 41-nt RNA annealed to a 77-nt DNA template -> DNA + RNA fragments (product: The first product observed is the primary cut. The primary cut occurs faster than the secondary cut); 5' end-labeled 50-nt RNA annealed to a 77-nt DNA template -> DNA + RNA fragments (product: The first product observed is the primary cut. The primary cut occurs faster than the secondary cut)
kcat: study of the order of cleavage, most RNA fragments are cleaved by a combination of primary, secondary primary, and 5-nt cuts within 1 min

Boyer, P.L.; Stenbak, C.R.; Clark, P.K.; Linial, M.L.; Hughes, S.H. Characterization of the polymerase and RNase H activities of human foamy virus reverse transcriptase (2004), J. Virol., 78, 6112-6121.
Organisms: human foamy virus
Substrates and products: DNA-RNA hybrid + H2O -> ? (cleavage site specificity at -17, -12 and -8 from the 5' end positions of the RNA strand in 3' to 5' direction, overview); the enzyme is part of the viral reverse transcriptase, RNase H substrate synthesis by the enzyme's RT activity
Metals and ions: Mg2+; NaCl
Subunits: the enzyme is part of the viral reverse transcriptase containing a basic loop in the RNase H domain with a unique sequence
pH optimum: 8 (assay at)
Temperature optimum: 37 °C (assay at)
Cloning: expression of wild-type reverse transcriptase in fusion with the viral inactivated protease mutant D24A in Escherichia coli, the recombinant fusion protein shows reverse transcriptase activity, i.e. DNA polymerase activity with an RNA template, and RNase activity, and also strand displacement activity, overview
Names used: the enzyme is part of the reverse transcriptase; RNase H

Nakayama, G.R.; Bingham, P.; Tan, D.; Maegley, K.A. A fluorescence polarization assay for screening inhibitors against the ribonuclease H activity of HIV-1 reverse transcriptase (2006), Anal. Biochem., 351, 260-265.
Organisms: Human immunodeficiency virus 1
Protein: i.e. HIV-1
Substrates and products: 18mer DNA-RNA hybrid + H2O -> ? (the RNA is labeled with 6-carboxytetramethyl rhodamine at the 3' end and annealed to complementary nonlabeled DNA)
Metals and ions: Mg2+ (required)
Inhibitors (-): 2-hydroxyisoquinoline-1,3(2H,4H)-dione (IC50 values determined by two different assay variants); 4-(5-benzamidothiophen-2-yl)-2,4-dioxobutanoic acid (IC50 values determined by two different assay variants); development of a fluorescence polarization assay for screening inhibitors against the RNase H activity of HIV-1 reverse transcriptase, two assay variants, overview
KM: Michaelis-Menten kinetics; 0.0000096 mM for 18mer DNA-RNA hybrid (pH 8.0, 37°C, recombinant enzyme)
pH optimum: 8 (assay at)
Temperature optimum: 37 °C (assay at)
Cloning: expression of HIV-1 reverse transcriptase/RNase H in Escherichia coli strain BL21(DE3)
Purification: recombinant viral enzyme from Escherichia coli strain BL21(DE3) by sequential ion exchange chromatography, and gel filtration
Names used: the enzyme is part of the viral reverse transcriptase; ribonuclease H; RNase H

Didierjean, J.; Isel, C.; Querre, F.; Mouscadet, J.F.; Aubertin, A.M.; Valnot, J.Y.; Piettre, S.R.; Marquet, R. Inhibition of human immunodeficiency virus type 1 reverse transcriptase, RNase H, and integrase activities by hydroxytropolones (2005), Antimicrob. Agents Chemother., 49, 4884-4894.
Organisms: Human immunodeficiency virus 1
Protein: i.e. HIV-1
Substrates and products: DNA-RNA hybrid + H2O -> ?; the reverse transcriptase possesses different activity domains and shows RNase H, integrase, and DNA polymerase activities
Metals and ions: Mg2+ (1-2 ions are required for RNase H and integrase activities of the reverse transcriptase, 2 different Mg2+ ions are required for polymerase activity and are loacted in the polymerase active site of the reverse transcriptase, 3,7-dihydroxytropolone inhibitors target the Mg2+ ions, overview)
Inhibitors (-): 3,7-dihydroxytropolones; no inhibition by O-methylated 3,7-dihydroxytropolones and tropolones, IC50 values, overview
pH optimum: 7.2 (assay at)
Temperature optimum: 37 °C (assay at)
Names used: the enzyme is part of the viral reverse transcriptase, cf. EC 2.7.7.49, RNA-directed DNA-polymerase; ribonuclease H; RNase H

Hang, J.Q.; Rajendran, S.; Yang, Y.; Li, Y.; In, P.W.K.; Overton, H.; Parkes, K.E.B.; Cammack, N.; Martin, J.A.; Klumpp, K. Activity of the isolated HIV RNase H domain and specific inhibition by N-hydroxyimides (2004), Biochem. Biophys. Res. Commun., 317, 321-329.
Organisms: Human Immunodeficiency Virus
Protein: gene HXB2
Reaction and mechanism: 3'-end directed exonucleolytic cleavage of viral RNA-DNA hybrid (RNase H domain, part of reverse transcriptase: active site residue E478 is essential for activity)
Substrates and products: DNA-RNA hybrid + H2O -> ? (formed by commercial R1 RNA and D1 DNA oligonucleotides, the His-tag affects the cleavage pattern of recombinant RNaseh domain); the isolated RNase H domain, part of reverse transcriptase, is catalytically active
Metals and ions: Mg2+; Mn2+
Inhibitors (-): 2-hydroxy-4H-isoquinoline-1,3-dione (specific inhibition of isolated RNase H domain and of the full length reverse transcriptase, IC50 value for the isolated RNase H domain is 0.00043 mM)
IC50: 0.00043 mM for 2-hydroxy-4H-isoquinoline-1,3-dione (specific inhibition of isolated RNase H domain and of the full length reverse transcriptase, IC50 value for the isolated RNase H domain is 0.00043 mM)
Variants: E478Q (site-directed mutagenesis, RNase H domain active site mutation, inactive mutant); deletion of the 3 C-terminal residues of RNase H domain leads to strong inhibition of RNA cleavage activity
Subunits: the isolated RNase H domain is catalytically active with a similar activity as the full length reverse transcriptase
pH optimum: 8 (assay at)
Cloning: gene HXB2, expression as maltose-binding-protein fusion protein containing a TEV cleavae site in Escherichia coli strain BL21(DE3), functional expression of His-tagged isolated RNase H domain in Escherichia coli strain BL21(DE3)
Purification: recombinant maltose-binding-protein fusion protein from Escherichia coli strain BL21(DE3), the fused protein is cleaved off, purification by amylose affinity, and several steps of ion exchange chromatography and gel filtration, to over 95% purity, His-tagged isolated RNase H domain from Escherichia coli strain BL21(DE3) by nickel affinity chromatography
Names used: HIV RNase H